Arginine and proline metabolism in an organism that the file does not name
Subsystem of OptFlux repository model iCyh755, a genome-scale metabolic model of an organism that the file does not name. It holds 21 reactions and 17 genes.
The model file names no subsystems; reactions are grouped by the subsystem or pathway that their identifiers have in BiGG, VMH, KEGG or MetaCyc, so a group may be only a fragment of its pathway.

- H2O + Creatinine → Creatine in the cytosol. Creatinine amidohydrolase (EC 3.5.2.10), encoded by Cyan8802_4134.
- NADH + H+ + 3-Hydroxy-L-1-pyrroline-5-carboxylate → NAD + trans-4-Hydroxy-L-proline in the cytosol. trans-4-Hydroxy-L-proline:NAD+ 5-oxidoreductase (EC 1.5.1.2), encoded by Cyan8802_1715.
- H+ + NADPH + 3-Hydroxy-L-1-pyrroline-5-carboxylate → NADP + trans-4-Hydroxy-L-proline in the cytosol. trans-4-Hydroxy-L-proline:NADP+ 5-oxidoreductase (EC 1.5.1.2), encoded by Cyan8802_1715.
- 2 H2O + NAD + 3-Hydroxy-L-1-pyrroline-5-carboxylate → NADH + H+ + 4-Hydroxy-L-glutamate in the cytosol. L-1-Pyrroline-3-hydroxy-5-carboxylate:NAD+ oxidoreductase (EC 1.5.1.12), encoded by Cyan8802_0114.
- 2 H2O + NADP + 3-Hydroxy-L-1-pyrroline-5-carboxylate → H+ + NADPH + 4-Hydroxy-L-glutamate in the cytosol. L-1-Pyrroline-3-hydroxy-5-carboxylate:NADP+ oxidoreductase (EC 1.5.1.12), encoded by Cyan8802_0114.
- 2 H2O + ATP + N-Methylhydantoin → 2 H+ + ADP + Phosphate + N-Carbamoylsarcosine in the cytosol. N-Methylimidazolidine-2,4-dione amidohydrolase (ATP-hydrolysing) (EC 3.5.2.14), encoded by Cyan8802_1263 or Cyan8802_1953.
- 2-Oxoglutarate + N-Acetylornithine ⇌ L-Glutamate + 2-Acetamido-5-oxopentanoate in the cytosol. N2-Acetyl-L-ornithine:2-oxoglutarate aminotransferase (EC 2.6.1.11), encoded by Cyan8802_2013.
- L-Glutamate + ATP → ADP + L-Glutamyl 5-phosphate in the cytosol. ATP:L-glutamate 5-phosphotransferase (EC 2.7.2.11), encoded by Cyan8802_1015.
- NADPH + L-Glutamyl 5-phosphate → Phosphate + NADP + L-Glutamate5-semialdehyde in the cytosol. L-Glutamate-5-semialdehyde:NADP+ 5-oxidoreductase (phosphorylationg) (EC 1.2.1.41), encoded by (Cyan8802_2048) or (Cyan8802_1790).
- L-Glutamate5-semialdehyde ⇌ H2O + H+ + 1-Pyrroline-5-carboxylate in the cytosol. L-glutamate 5-semialdehyde dehydratase (spontaneous), no gene assigned.
- NADH + 2 H+ + 1-Pyrroline-5-carboxylate → NAD + L-Proline in the cytosol. L-Proline:NAD+ 5-oxidoreductase (EC 1.5.1.2), encoded by Cyan8802_1715.
- L-Proline + FAD → H+ + 1-Pyrroline-5-carboxylate + FADH2 in the cytosol. proline oxidase (EC 1.5.1.2), encoded by Cyan8802_0114.
- 2 H+ + NADPH + 1-Pyrroline-5-carboxylate → NADP + L-Proline in the cytosol. L-Proline:NADP+ 5-oxidoreductase (EC 1.5.1.2), encoded by Cyan8802_1715.
- L-Glutamate + N-Acetylornithine ⇌ Ornithine + N-Acetyl-L-glutamate in the cytosol. N2-Acetyl-L-ornithine:L-glutamate N-acetyltransferase (EC 2.3.1.35), encoded by Cyan8802_0998.
- Carbamoylphosphate + Ornithine ⇌ H+ + Phosphate + Citrulline in the cytosol. Carbamoyl-phosphate:L-ornithine carbamoyltransferase (EC 2.1.3.3), encoded by Cyan8802_3112.
- H2O + N-Acetylornithine ⇌ Acetate + Ornithine in the cytosol. N2-Acetyl-L-ornithine amidohydrolase (EC 3.5.1.14), encoded by Cyan8802_1205.
- ATP + N-Acetyl-L-glutamate → ADP + n-acetylglutamyl-phosphate in the cytosol. ATP:N-acetyl-L-glutamate 5-phosphotransferase (EC 2.7.2.8), encoded by Cyan8802_1162.
- Phosphate + NADP + 2-Acetamido-5-oxopentanoate ⇌ H+ + NADPH + n-acetylglutamyl-phosphate in the cytosol. N-Acetyl-L-glutamate-5-semialdehyde:NADP+ 5-oxidoreductase (EC 1.2.1.38), encoded by Cyan8802_1973.
- H+ + L-Arginine → CO2 + Agmatine in the cytosol. L-Arginine carboxy-lyase (EC 4.1.1.19), encoded by Cyan8802_1677.
- H2O + Agmatine → NH3 + N-Carbamoylputrescine in the cytosol. Agmatine iminohydrolase (EC 3.5.3.12), encoded by Cyan8802_1013.
- H2O + 2 H+ + N-Carbamoylputrescine → NH3 + CO2 + Putrescine in the cytosol. N-Carbamoylputrescine amidohydrolase (EC 3.5.1.53), encoded by Cyan8802_1014.